Hyperphosphorylation of ryanodine receptor (RyR2)
Key event 2289, AOP-Wiki

Level of organisation: Cellular
Upstream events: Increased, cyclic adenosine monophosphate
Downstream events: Increased, Intracellular Calcium overload

Part of:
- Phosphodiesterase inhibition leading to heart failure (AOP 558, as key event)